Reaction: 2 (R)-3-hydroxybutanoate + H(+) = (3R)-hydroxybutanoate dimer + H2O
Mass and charge balanced.

The same reaction in each source database:
- KEGG: (R)-3-((R)-3-Hydroxybutanoyloxy)butanoate + H2O <=> 2 (R)-3-Hydroxybutanoate
- MetaCyc: H2O + (R)-3-((R)-3-hydroxybutanoyloxy)-butanoate => H+ + 2 (R)-3-hydroxybutanoate
- Rhea: (3R)-hydroxybutanoate dimer + H2O = 2 (R)-3-hydroxybutanoate + H(+)
- SABIO-RK: H2O + (R)-3-((R)-3-Hydroxybutanoyloxy)butanoate = 2 (R)-3-Hydroxybutanoate
- ModelSEED: H2O + (R)-3-((R)-3-Hydroxybutanoyloxy)butanoate = H+ + 2 (R)-3-Hydroxybutanoate

Names: (R)-3-((R)-3-hydroxybutanoyloxy)-butanoate hydroxybutanoylhydrolase; (R)-3-((R)-3-Hydroxybutanoyloxy)-butanoate hydroxybutanoylhydrolase; (R)-3-((R)-3-hydroxybutanoyloxy)butanoate hydroxybutanoylhydrolase; D-(-)-3-hydroxybutyrate-dimer hydrolase; R00048; hydroxybutyrate-dimer hydrolase; poly(3-hydroxybutyrate) depolymerase
EC numbers: 3.1.1.22 (hydroxybutyrate-dimer hydrolase); 3.1.1.75 (poly(3-hydroxybutyrate) depolymerase)
Source identifiers: KEGG R00048, MetaCyc HYDROXYBUTYRATE-DIMER-HYDROLASE-RXN, Rhea 10172, SABIO-RK 638, ModelSEED rxn00038
MetaNetX MNXR106357
